ADM (adrenomedullin)
Signalling relations curated in SPIKE. Organism: Homo sapiens.

- Upstream: HIF-1 activates (+) ADM by transcription regulation [Hirota 2002, PMID 14517667]
- Interacts with: EDN1 (IP) [PMID 16713569]